rasgrp4 (ZFIN:ZDB-GENE-050419-110)
Organism: Danio rerio
Type: Gene Ontology causal activity model

Annotated activities:
- rasgrp4 acts causally upstream of or within lymph vessel development [mutant phenotype: PMID 23184941]